MNXR172903: trans-aconitate 3-methyltransferase

Reaction: S-adenosyl-L-homocysteine + Unknown = (S)-S-adenosyl-L-methionine + 3-Butylmalate
Not balanced or not checked.
EC numbers: 2.1.1.145 (trans-aconitate 3-methyltransferase)

The same reaction in each source database:
- SABIO-RK 15130: S-Adenosyl-L-methionine + 3-Butylmalate = Unknown + S-Adenosyl-L-homocysteine
